A compound

Properties
Formula: C36H62O8
Exact mass: 622.4445
Mol weight: 622.87

Reactions
UDP-glucose + Protopanaxadiol <=> UDP + this compound (R12382, EC 2.4.1.363)
UDP-glucose + this compound <=> UDP + Ginsenoside F2 (R12384, EC 2.4.1.364)

Pathways
Biosynthesis of various plant secondary metabolites (map00999)
Biosynthesis of secondary metabolites (map01110)

Classification
Lipids > PR  Prenol lipids > PR01 Isoprenoids > PR0106 C30 isoprenoids (triterpenes) > PR010608 Dammarane triterpenoids
Dietary phytochemicals [br08012.html] > Other phytochemicals

This compound is Ginsenoside C-K.
KEGG compound C22127

Cross-references
CAS: 39262-14-1
PubChem: 405226319
